Sigirr
Organism: Mus musculus
Protein name: Single Ig IL-1-related receptor

Ligands in cell-cell communication lists:
Il1b (Interleukin-1 beta): listed by LIANA mouse consensus
Il1f10 (Interleukin-1 family member 10): listed by LIANA mouse consensus